Gusb mouse PMID:25559179
Organism: Mus musculus
Type: Gene Ontology causal activity model

Steps, upstream to downstream:
1. activity of Gusb [mutant phenotype: PMID 25559179]
   is causally upstream of or within step 2 (bone morphogenesis) [mutant phenotype: PMID 25559179]

2. bone morphogenesis
   occurs in: tibia [PMID 25559179]

3. activity of Gusb [mutant phenotype: PMID 25559179]
   is causally upstream of or within step 4 (bone morphogenesis) [mutant phenotype: PMID 25559179]

4. bone morphogenesis
   occurs in: femur [PMID 25559179]

5. activity of Gusb [mutant phenotype: PMID 25559179]
   is causally upstream of or within step 6 (bone morphogenesis) [mutant phenotype: PMID 25559179]

6. bone morphogenesis
   occurs in: humerus [PMID 25559179]

7. activity of Gusb [mutant phenotype: PMID 25559179]
   is causally upstream of or within step 8 (bone morphogenesis) [mutant phenotype: PMID 25559179]

8. bone morphogenesis
   occurs in: glenoid labrum of scapula [PMID 25559179]

Gene products: Gusb